Organism: Homo sapiens
Category: Metabolite Pathway / Metabolic

## Summary
Beta-alanine, 3-aminopropanoic acid, is a non-essential amino acid. Beta-Alanine is formed by the proteolytic degradation of beta-alanine containing dipeptides: carnosine, anserine, balenine, and pantothenic acid (vitamin B5). These dipeptides are consumed from protein-rich foods such as chicken, beef, pork, and fish. Beta-Alanine can also be formed in the liver from the breakdown of pyrimidine nucleotides into uracil and dihydrouracil and then metabolized into beta-alanine and beta-aminoisobutyrate. Beta-Alanine can also be formed via the action of aldehyde dehydrogenase on beta-aminoproionaldehyde which is generated from various aliphatic polyamines. Under normal conditions, beta-alanine is metabolized to aspartic acid through the action of glutamate decarboxylase. It addition, it can be converted to malonate semialdehyde and thereby participate in propanoate metabolism. Beta-Alanine is not a proteogenic amino acid. This amino acid is a common athletic supplementation due to its belief to improve performance by increased muscle carnosine levels.

## Proteins
Membrane primary amine oxidase (AOC3, Q16853); Aldehyde dehydrogenase, mitochondrial (ALDH2, P05091); 4-aminobutyrate aminotransferase, mitochondrial (ABAT, P80404); Glutamate decarboxylase 1 (GAD1, Q99259); Beta-Ala-His dipeptidase (CNDP1, Q96KN2); Dihydropyrimidine dehydrogenase [NADP(+)] (DPYD, Q12882); Beta-ureidopropionase (UPB1, Q9UBR1); Dihydropyrimidinase (DPYS, Q14117); Methylmalonate-semialdehyde dehydrogenase [acylating], mitochondrial (ALDH6A1, Q02252)

## Metabolites
1,3-Diaminopropane; 3-Aminopropionaldehyde; 3-Methylhistidine; Acetyl-CoA; Ammonia; Anserine; Carbon dioxide; Carnosine; Coenzyme A; Dihydrouracil; Hydrogen Ion; Hydrogen peroxide; L-Aspartic acid; L-Glutamic acid; L-Histidine; Malonic semialdehyde; NAD; NADH; NADP; NADPH; Oxoglutaric acid; Oxygen; Pantothenic acid; Uracil; Ureidopropionic acid; Water; β-Alanine

## Reactions
1. L-Aspartic acid => Carbon dioxide + β-Alanine; catalyst: Glutamate decarboxylase 1 (GAD1); EC 4.1.1.15; in Cytoplasm
2. Transport: β-Alanine [Extracellular Space] => β-Alanine [Cytoplasm]
3. β-Alanine + Oxoglutaric acid => Malonic semialdehyde + L-Glutamic acid; catalyst: 4-aminobutyrate aminotransferase, mitochondrial (ABAT); in Mitochondrial Matrix
4. Coenzyme A + Malonic semialdehyde + NAD => Acetyl-CoA + Carbon dioxide + NADH; catalyst: Methylmalonate-semialdehyde dehydrogenase [acylating], mitochondrial (ALDH6A1); in Mitochondrial Matrix
5. Dihydrouracil + NADP <=> Uracil + NADPH; catalyst: Dihydropyrimidine dehydrogenase [NADP(+)] (DPYD); EC 1.3.1.2; in Cytoplasm
6. Anserine + Water => 3-Methylhistidine + β-Alanine; catalyst: Beta-Ala-His dipeptidase (CNDP1); EC 3.4.13.20; in Extracellular Space
7. Water + Carnosine => L-Histidine + β-Alanine; catalyst: Beta-Ala-His dipeptidase (CNDP1); EC 3.4.13.20; in Extracellular Space
8. Water + Dihydrouracil <=> Ureidopropionic acid; catalyst: Dihydropyrimidinase (DPYS); EC 3.5.2.2; in Cytoplasm
9. Ureidopropionic acid + Water <=> Carbon dioxide + β-Alanine + Ammonia; catalyst: Beta-ureidopropionase (UPB1); EC 3.5.1.6; in Cytoplasm
10. Oxygen + Water + 1,3-Diaminopropane => 3-Aminopropionaldehyde + Hydrogen peroxide + Ammonia; catalyst: Membrane primary amine oxidase (AOC3); EC 1.4.3.21; in Cell Membrane
11. Water + 3-Aminopropionaldehyde + NAD => β-Alanine + NADH + Hydrogen Ion; catalyst: Aldehyde dehydrogenase, mitochondrial (ALDH2); EC 1.2.1.3; in Mitochondrial Matrix

## Linked pathways
Pyrimidine Metabolism (SMP0000046) via Uracil; Intestinal Microflora via Pantothenic acid, β-Alanine; Aspartate Metabolism (SMP0000067) via L-Aspartic acid; Propanoate Metabolism (SMP0000016) via Malonic semialdehyde; Pantothenate and CoA Biosynthesis (SMP0000027) via Pantothenic acid

## References
PMID 27508152, PMID 16046297, PMID 12975309, PMID 16177791, PMID 8088791, PMID 1549570, PMID 1683462, PMID 10542323, PMID 11508704, PMID 15461802, PMID 9718352, PMID 8973361

Pathway: beta-Alanine Metabolism (SMP0000007, PW000011)